A compound

Properties
Formula: C12H15N3O3S
Exact mass: 281.0834
Mol weight: 281.33

Reactions
Albendazole + Oxygen + NADPH + H+ <=> this compound + NADP+ + H2O (R03712, EC 1.14.13.32)
Albendazole + [Reduced NADPH---hemoprotein reductase] + Oxygen <=> this compound + [Oxidized NADPH---hemoprotein reductase] + H2O (R12068, EC 1.14.14.73)

Name of this compound: Albendazole S-oxide
KEGG compound C02809

Comment
Same as: D07106

Cross-references
PubChem: 5759
ChEBI: 16959
J-GLOBAL: J33.174K
